ARKL1 negatively negulates Epstein-Barr virus reactivation by inhibiting JUN-mediated transcription. (Human-Epstein-Barr virus)
Organism: Homo sapiens, Human herpesvirus 4 strain B95-8
Type: Gene Ontology causal activity model

Steps, upstream to downstream:
1. protein-macromolecule adaptor activity, enabled by CSNK2B [direct assay: PMID 31341047]
   input: ARK2N [PMID 31341047]; JUN [PMID 31341047]
   occurs in: chromatin [PMID 31341047]
   part of: negative regulation of viral life cycle [PMID 31341047]
   directly positively regulates (+) step 2 (ARK2N transcription corepressor activity) [direct assay: PMID 31341047]; step 3 (JUN DNA-binding transcription factor activity) [direct assay: PMID 31341047]

2. transcription corepressor activity, enabled by ARK2N [direct assay: PMID 31341047]
   input: JUN [PMID 31341047]
   occurs in: chromatin [PMID 31341047]
   part of: negative regulation of viral life cycle [PMID 31341047]
   directly negatively regulates (-) step 3 (JUN DNA-binding transcription factor activity) [direct assay: PMID 31341047]

3. DNA-binding transcription factor activity, enabled by JUN [direct assay: PMID 31341047]
   input: BZLF1 [PMID 31341047]
   occurs in: chromatin [PMID 31341047]
   part of: release from viral latency [PMID 31341047]
   indirectly positively regulates (+) step 4 (BZLF1 DNA-binding transcription factor activity) [direct assay: PMID 31341047]

4. DNA-binding transcription factor activity, enabled by BZLF1 [direct assay: PMID 17459922]
   occurs in: chromatin [PMID 31341047]
   part of: release from viral latency [PMID 34893887]

Gene products: ARK2N, BZLF1, CSNK2B, JUN